Gstk1 (MGI:MGI:1923513)
GO-CAM causal activity model. Organism: Mus musculus.

Annotated activities:
- Gstk1 has glutathione peroxidase activity [PMID 12720545]
- Gstk1 has glutathione transferase activity [PMID 12720545]
- Gstk1 acts causally upstream of or within glutathione metabolic process [PMID 12720545]
Other statements:
- Gstk1 (located in mitochondrial inner membrane) [PMID 12865426]
- Gstk1 (located in mitochondrion (part of brain)) [PMID 14651853]
- Gstk1 (located in mitochondrion (part of heart)) [PMID 14651853]
- Gstk1 (located in mitochondrion (part of liver)) [PMID 14651853]
- Gstk1 (located in mitochondrion (part of metanephros)) [PMID 14651853]
- Gstk1 (located in mitochondrion) [PMID 18614015]